Organism: Homo sapiens

Steps in order:

(1) 7-14 nt. Backtracking of Pol II complex on the HIV-1 template leading to elongation arrest
RNA Pol II arrest is believed to be a result of irreversible backsliding of the enzyme by ~7-14 nucleotides. It is suggested that, arrest leads to extrusion of displaced transcripts 3'-end through the small pore near the Mg2+ ion. Pol II arrest may lead to abortive termination of elongation due to irreversible trapping of the 3'-end of the displaced transcript in the pore (reviewed by Shilatifard et al., 2003).
Reaction: HIV-1 Tat-containing processive elongation complex -> HIV-1 Tat-containing arrested processive elongation complex
Takes place in: nucleoplasm
Where:
  HIV-1 Tat-containing processive elongation complex = complex of NTP(4-), Elongating HIV-1 transcript in processive Pol II mediated elongation, ELL, FACT complex, CTDP1, TCEA1, Elongin Complex, NELF complex, RNA Polymerase II holoenzyme complex (hyperphosphorylated):TFIIF complex, DSIF complex, Tat:P-TEFb(Cyclin T1:Cdk9) complex
  NTP(4-) = nucleoside 5'-triphoshate(4-)
  FACT complex = complex of SUPT16H, SSRP1
  Elongin Complex = complex of Elongin B:C complex, Elongin A
  Elongin B:C complex = complex of EloB, EloC
  Elongin A = any of EloA, TCEB3B (ELOA2)
  NELF complex = complex of NELFB, NELFA, NELFE, NELFCD
  RNA Polymerase II holoenzyme complex (hyperphosphorylated):TFIIF complex = complex of p-POLR2, TFIIF
  p-POLR2 = complex of POLR2J, POLR2G, POLR2H, POLR2E, POLR2L, POLR2B, POLR2K, POLR2I, POLR2D, p-S2,S5(CTD)-POLR2A, POLR2F, POLR2C
  p-S2,S5(CTD)-POLR2A: with O-phospho-L-serine at 1843, O-phospho-L-serine at 1847, O-phospho-L-serine at 1850, O-phospho-L-serine at 1857, O-phospho-L-serine at 1861, O-phospho-L-serine at 1864, O-phospho-L-serine at 1868, O-phospho-L-serine at 1871, O-phospho-L-serine at 1875, O-phospho-L-serine at 1878, O-phospho-L-serine at 1882, O-phospho-L-serine at 1889, O-phospho-L-serine at 1892, O-phospho-L-serine at 1896, O-phospho-L-serine at 1899, O-phospho-L-serine at 1906, O-phospho-L-serine at 1910, O-phospho-L-serine at 1913, O-phospho-L-serine at 1917, O-phospho-L-serine at 1920, O-phospho-L-serine at 1924, O-phospho-L-serine at 1927, O-phospho-L-serine at 1931, O-phospho-L-serine at 1934
  TFIIF = complex of GTF2F2, GTF2F1
  DSIF complex = complex of SUPT4H1, p-SUPT5H
  p-SUPT5H: with phosphorylated residue
  Tat:P-TEFb(Cyclin T1:Cdk9) complex = complex of Tat (P04608), P-TEFb(Cyclin T1:Cdk9) complex
  P-TEFb(Cyclin T1:Cdk9) complex = complex of CCNT1, CDK9
  HIV-1 Tat-containing arrested processive elongation complex = complex of NTP(4-), Elongating HIV-1 transcript in processive Pol II mediated elongation, ELL, FACT complex, CTDP1, TCEA1, Elongin Complex, NELF complex, RNA Polymerase II holoenzyme complex (hyperphosphorylated):TFIIF complex, DSIF complex, Tat:P-TEFb(Cyclin T1:Cdk9) complex
References, PMID: 12676794
Follows, from another pathway: Addition of nucleotides leads to HIV-1 transcript elongation
Next: step 2, step 3

(2) TFIIS-mediated recovery of elongation from arrest
TFIIS reactivates arrested RNA Pol II directly interacting with the enzyme resulting in endonucleolytic excision of nascent transcript ~7-14 nucleotides upstream of the 3' end. This reaction is catalyzed by the catalytic site and results in the generation of a new 3'-OH terminus that could be used for re-extension from the correctly base paired site (reviewed by Shilatifard et al., 2003).
Reaction: HIV-1 Tat-containing arrested processive elongation complex -> HIV-1 Tat-containing processive elongation complex
Takes place in: nucleoplasm
References, PMID: 12676794
Leads on, in another pathway, to: Pol II elongation complex moves on the HIV-1 template as transcript elongates

(3) Abortive termination of HIV-1 elongation after arrest (Tat-containing elongation complex)
At the beginning of this reaction, 1 molecule of 'HIV-1 Tat-containing arrested processive elongation complex' is present. At the end of this reaction, 1 molecule of 'HIV-1 Tat-containing aborted elongation complex after arrest' is present.
This reaction takes place in the 'nucleus'.
Reaction: HIV-1 Tat-containing arrested processive elongation complex -> HIV-1 Tat-containing aborted elongation complex after arrest
Takes place in: nucleoplasm
Where:
  HIV-1 Tat-containing aborted elongation complex after arrest = complex of p-POLR2, TFIIF, Elongating HIV-1 transcript in processive Pol II mediated elongation, ELL, FACT complex, CTDP1, TCEA1, Elongin Complex, NELF complex, DSIF complex, Tat:P-TEFb(Cyclin T1:Cdk9) complex
References, PMID: 12676794

Genes (31): CCNT1, CDK9, CTDP1, ELL, ELOA, ELOA2, ELOB, ELOC, GTF2F1, GTF2F2, NELFA, NELFB, NELFCD, NELFE, POLR2A, POLR2B, POLR2C, POLR2D, POLR2E, POLR2F, POLR2G, POLR2H, POLR2I, POLR2J, POLR2K, POLR2L, SSRP1, SUPT16H, SUPT4H1, SUPT5H, TCEA1
HIV-1 M:B_HXB2R genes: tat

Pathway: Tat-mediated HIV elongation arrest and recovery
Reactome R-HSA-167243

Parent pathway: Transcription of the HIV genome

RNA Pol II arrest is believed to be a result of irreversible backsliding of the enzyme by ~7-14 nucleotides. TFIIS reactivates arrested RNA Pol II by promoting the excision of nascent transcript ~7-14 nucleotides upstream of the 3' end.